Relations of Homo sapiens FAM90A7 in Comparative Toxicogenomics Database, through Pathway Commons

FAM90A7 is affected by 15-acetyldeoxynivalenol [PMID 23792671]; aflatoxin B1 [PMID 21641981]; butanal [PMID 26079696]; cadmium atom [PMID 24376830]; propanal [PMID 26079696]; silicon dioxide [PMID 23806026]; versicolorin A [PMID 32106047].